Reaction: H+ + NADPH + O2 + FAD + Styrene <-> H2O + NADP+ + FADH2 + Styrene oxide (SABIO-RK)